fumonisin B1
organism not stated, Comparative Toxicogenomics Database, MeSH C056933

Fumonisin B1 results in decreased activity of protein:
- AR (PMID 27234500)

Interactions in context:
- fumonisin B1 inhibits the reaction [APP protein modified form promotes the reaction [[Lipopolysaccharides co-treated with IFNG protein] results in increased expression of NOS2 protein]] (PMID 15223066)
- fumonisin B1 inhibits the reaction [TNF protein results in increased abundance of Ceramides] (PMID 10792026)

Effects on cell and tissue processes:
- fumonisin B1 promotes the reaction [TNF protein results in increased apoptotic DNA fragmentation], in U937 Cells (PMID 10792026)
- N-acetylsphingosine inhibits the reaction [fumonisin B1 promotes the reaction [TNF protein results in increased apoptotic DNA fragmentation]], in U937 Cells (PMID 10792026)
- fumonisin B1 promotes the reaction [TNF protein results in increased apoptotic process], in U937 Cells (PMID 10792026)
- N-acetylsphingosine inhibits the reaction [fumonisin B1 promotes the reaction [TNF protein results in increased apoptotic process]], in U937 Cells (PMID 10792026)
- fumonisin B1 affects negative regulation of ceramide biosynthetic process (PMID 24448832)
